The BAFF/APRIL pathway
Recent Advancements in the Therapeutic Landscape of IgA Nephropathy and the Impact of Dual Blockers: Telitacicept. Karthick Kumaran Munisamy Selvam, et al. Kidney Med. 2026 Jun;8(6). PMC13202553, F2

(A) The BAFF/APRIL pathway. BAFF and APRIL are type II transmembrane proteins and exist in soluble and membrane trimeric cytokines. BAFF and APRIL are capable of binding to TACI and BCMA; at the same time, BAFF molecule can also interact with a third receptor, BAFF-R. All of these receptors are predominantly expressed by B cells at different stages of B cell differentiation, and activation of these 3 receptors results in an increase in B cell survival, maturation, and differentiation and also increases antibody production and plasma cell survival. (B) The role of telitacicept. Telitacicept, a dual inhibitor, effectively binds with BAFF and APRIL molecules and interfere in binding with type III transmembrane protein receptors such as BAFF-R, TACI, and BCMA; significantly decreases B cell survival, maturation, and differentiation; and decreases antibody production and plasma cell survival. Abbreviations: APRIL, a proliferation-inducing ligand; BAFF, B cell activating factor; BAFF-R, B cell activating factor receptor; BCMA, B cell maturation antigen; ERK, extracellular signal-regulated kinase; JNK, c-Jun N-terminal kinase; NF B1, nuclear factor B1; P38MAPK, p38 mitogen-activated protein kinase; TACI, transmembrane activator and CAML interactor
